Network analysis of 12 miRNA-mRNA interaction pairs associated with OS in EOC patients
Integrated microRNA and mRNA signatures associated with overall survival in epithelial ovarian cancer. Joanna Lopacinska-Jørgensen, et al. PLoS One. 2021;16(7):e0255142. PMC8318284, F1

Each blue rectangular node represents a miRNA, whereas each red oval node presents a mRNA. Edge with solid green line indicates negative correlation between a miRNA and a mRNA (P < 0.05, R < -0.4), while red arrow line designates positive correlation (P < 0.05, R > 0.4). Dashed grey lines represent miRNAs being involved in various pathways as indicated by pathway enrichment analysis.

Text mining of the figure suggests these Homo sapiens genes: PROCR, POSTN, NAMPT, EMP1, HBEGF, ATF3, HBB, CH25H
